gana-1, Protein GANA-1 (Caenorhabditis elegans)
===============================================

Lipid-related gene in the LIPID MAPS Proteome Database (LMP007830). Gene ID 179660. UniProt Q21801.

Synonyms: CELE_R07B7.11
Similarity: Belongs to the glycosyl hydrolase 27 family.
Subunit: Homodimer.
GO function: alpha-galactosidase activity (IBA)
GO process: glycoside catabolic process (IMP); glycosylceramide catabolic process (IBA); oligosaccharide metabolic process (IBA)
GO component: cytoplasm (IDA)
Domains: Aldolase-type TIM barrel; Glycoside hydrolase superfamily; Glycoside hydrolase, clan GH-D; Glycoside hydrolase, family 27; Glycosyl hydrolase, family 13, all-beta